twsg1a (ZFIN:ZDB-GENE-010509-2)
GO-CAM causal activity model. Organism: Danio rerio.

Annotated activities:
- twsg1a acts causally upstream of or within blood vessel development [genetic interaction: PMID 15525664]